SO0072 regulon
Shewanella putrefaciens CN-32, RegPrecise 3

Biological process: Hypothetical ABC transporter
Regulator family: GntR/Others
Regulator locus tag: Sputcn32_0058
Regulog: SO0072 - Shewanellaceae
Regulator type: Transcription factor
Regulation mode: repressor
Size: 7 genes in 2 operons
Method: comparative genomics reconstruction; positions are relative to the first gene's start codon

Regulated operons:
- SO0072-SO0073-SO0074. Site: TGTATCAATGTATTAATACA at -34 (score 7.1). Genes: SO0072 (Sputcn32_0058): Transcriptional regulator, GntR family, YtrA subfamily; SO0073 (Sputcn32_0059): ABC transporter, ATP-binding protein; SO0074 (Sputcn32_0060): ABC transporter permease protein.
- PF00561-COG4555-COG1668-SO0068. Site: TGTATTAATACATTGATACA at -79 (score 7.1). Genes: PF00561 (Sputcn32_0057): Hydrolase, alpha/beta hydrolase fold family; COG4555 (Sputcn32_0056): Putative ABC-type Na+ transport system, ATPase component; COG1668 (Sputcn32_0055): Predicted ABC-type Na+ efflux pump, permease component; SO0068 (Sputcn32_0054): hypothetical protein.
